Organism: Escherichia coli O157:H7

Sub-pathway: UDP from UMP (UMPK route)
Step 1 of 1: Uridylate kinase, gene pyrH (Z0182), UniProt P0A7F1, EC 2.7.4.22
  UMP + ATP = UDP + ADP [RHEA:24400]
  Regulation: Allosterically activated by GTP. Inhibited by UTP.
  Location: Cytoplasm
  Evidence for the pathway: by sequence model

Sub-pathway: CTP from UDP
Step 2 of 2: CTP synthase, gene pyrG (Z4095), UniProt P0A7E7, EC 6.3.4.2
  UTP + L-glutamine + ATP + H2O = CTP + L-glutamate + ADP + phosphate + 2 H(+) [RHEA:26426]
  L-glutamine + H2O = L-glutamate + NH4(+) [RHEA:15889]
  UTP + NH4(+) + ATP = CTP + ADP + phosphate + 2 H(+) [RHEA:16597]
  Regulation: Allosterically activated by GTP, when glutamine is the substrate; GTP has no effect on the reaction when ammonia is the substrate. The allosteric effector GTP functions by stabilizing the protein conformation that binds the tetrahedral intermediate(s) formed during glutamine hydrolysis. Inhibited by the product CTP, via allosteric rather than competitive inhibition.
  Evidence for the pathway: by sequence model

Pathway: CTP biosynthesis via de novo pathway (pyrimidine metabolism) in Escherichia coli O157:H7.
